The Streptomyces aureofaciens Phage Mu1/6 Holin (Mu1/6 Holin) Family (TC 1.E.28)

Transporter Classification Database family. Class 1: Channels/Pores; subclass 1.E: Holins.

Two genes, designated, lyt and hol, are in the lysis module of phage mu1/6. An additional candidate holin gene, hol2, is encoded downstream from the hol gene based on one predicted transmembrane domain and a highly charged C-terminal sequence. Expression of hol or hol2 in E. coli caused cell death. The concomitant expression of lambda endolysin (R) and mu1/6 holin resulted in cell lysis. Similarly, the coexpression of the endolysin and holin of phage mu1/6 led to lysis, apparently due to the ability of mu1/6 endolysin to hydrolyze the peptidoglycan layer of this bacterium (Farkasovská and Godány 2008). In contrast, the simultaneous expression of mu1/6 hol2 and the endolysin gene (lambdaR or mu1/6 lyt) did not cause lysis. Demonstration of the holin function in Streptomycetes was achieved by allowing release of mu1/6 endolysin to the periplasm and subsequent cleavage of the peptidoglycan. Thus, the holin produces lesions in the streptomycete membrane.